Pathway: coenzyme A biosynthesis
Organism: Escherichia coli O157:H7

Class: Cofactor biosynthesis

Sub-pathway: CoA from (R)-pantothenate
Step 1 of 5: Pantothenate kinase, gene coaA (Z5545), UniProt P0A6I5, EC 2.7.1.33
  (R)-pantothenate + ATP = (R)-4'-phosphopantothenate + ADP + H(+) [RHEA:16373]
  Location: Cytoplasm
Step 4 of 5: Phosphopantetheine adenylyltransferase, gene coaD (Z5058), UniProt P0A6I7, EC 2.7.7.3
  (R)-4'-phosphopantetheine + ATP + H(+) = 3'-dephospho-CoA + diphosphate [RHEA:19801]
  Cofactors: Mg(2+)
  Location: Cytoplasm
  Function: Reversibly transfers an adenylyl group from ATP to 4'-phosphopantetheine, yielding dephospho-CoA (dPCoA) and pyrophosphate.
  Evidence for the pathway: by sequence model
Step 5 of 5: Dephospho-CoA kinase, gene coaE (Z0113), UniProt P0A6J0, EC 2.7.1.24
  3'-dephospho-CoA + ATP = ADP + CoA + H(+) [RHEA:18245]
  Location: Cytoplasm
  Function: Catalyzes the phosphorylation of the 3'-hydroxyl group of dephosphocoenzyme A to form coenzyme A.
  Evidence for the pathway: by sequence model
